Equation: UDP-2-acetamido-2,6-dideoxy-beta-L-arabino-hex-4-ulose + NADH + H(+) = UDP-2-acetamido-2,6-dideoxy-beta-L-talose + NAD(+)
Left side:
- UDP-2-acetamido-2,6-dideoxy-beta-L-arabino-hex-4-ulose [UDP-2-acetamido-2,6-dideoxy-β-L-arabino-hex-4-ulose(2−)]: CHEBI:60101; formula C17H23N3O16P2, charge -2; SMILES CC(=O)N[C@H]1[C@@H](OP(=O)([O-])OP(=O)([O-])OC[C@H]2O[C@@H](n3ccc(=O)[nH]c3=O)[C@H](O)[C@@H]2O)O[C@@H](C)C(=O)[C@@H]1O
- NADH [NADH(2−)]: CHEBI:57945; formula C21H27N7O14P2, charge -2; SMILES NC(=O)C1=CN([C@@H]2O[C@H](COP(=O)([O-])OP(=O)([O-])OC[C@H]3O[C@@H](n4cnc5c(N)ncnc54)[C@H](O)[C@@H]3O)[C@@H](O)[C@H]2O)C=CC1
- H(+) [hydron]: CHEBI:15378; formula H, charge 1; SMILES [H+]
Right side:
- UDP-2-acetamido-2,6-dideoxy-beta-L-talose [UDP-2-acetamido-2,6-dideoxy-β-L-talose(2−)]: CHEBI:62372; formula C17H25N3O16P2, charge -2; SMILES CC(=O)N[C@H]1[C@@H](OP(=O)([O-])OP(=O)([O-])OC[C@H]2O[C@@H](n3ccc(=O)[nH]c3=O)[C@H](O)[C@@H]2O)O[C@@H](C)[C@@H](O)[C@H]1O
- NAD(+) [NAD(1−)]: CHEBI:57540; formula C21H26N7O14P2, charge -1; SMILES NC(=O)c1ccc[n+]([C@@H]2O[C@H](COP(=O)([O-])OP(=O)([O-])OC[C@H]3O[C@@H](n4cnc5c(N)ncnc54)[C@H](O)[C@@H]3O)[C@@H](O)[C@H]2O)c1
Reaction SMILES (left to right): CC(=O)N[C@H]1[C@@H](OP(=O)([O-])OP(=O)([O-])OC[C@H]2O[C@@H](N3C=CC(=O)NC3=O)[C@H](O)[C@@H]2O)O[C@@H](C)C(=O)[C@@H]1O.NC(=O)C1=CN([C@@H]2O[C@H](COP(=O)([O-])OP(=O)([O-])OC[C@H]3O[C@@H](N4C=NC5=C4N=CN=C5N)[C@H](O)[C@@H]3O)[C@@H](O)[C@H]2O)C=CC1.[H+]>>CC(=O)N[C@H]1[C@@H](OP(=O)([O-])OP(=O)([O-])OC[C@H]2O[C@@H](N3C=CC(=O)NC3=O)[C@H](O)[C@@H]2O)O[C@@H](C)[C@@H](O)[C@H]1O.NC(=O)C1=CC=C[N+]([C@@H]2O[C@H](COP(=O)([O-])OP(=O)([O-])OC[C@H]3O[C@@H](N4C=NC5=C4N=CN=C5N)[C@H](O)[C@@H]3O)[C@@H](O)[C@H]2O)=C1
Status: approved, chemically balanced.

Enzymes curated in Swiss-Prot (1 proteins, 1 organisms):
- Pseudomonas aeruginosa: wbjC (Q9XC60; physiological direction left-to-right; experimental; PMID:12464616, PMID:15778500)

Literature: PMID:12464616, PMID:15778500

Enzyme classification: EC 1.1.1.367, UDP-2-acetamido-2,6-beta-L-arabino-hexul-4-ose reductase
Cross-references: MetaCyc RXN-14994
Rhea entry RHEA:40159.
